iIS312_Amastigote: *Transport, Extracellular
Organism: Trypanosoma cruzi Dm28c
34 reactions.

1. Hypoxanthine reversible transport via proton symport
   H+ [extracellular space] + Hypoxanthine [extracellular space] → H+ [cytosol] + Hypoxanthine [cytosol]

2. Choline transport via proton symport
   Choline [extracellular space] + H+ [extracellular space] ⇌ Choline [cytosol] + H+ [cytosol]

3. L arganine reversible transport via proton symport
   L-Arginine [extracellular space] + H+ [extracellular space] ⇌ L-Arginine [cytosol] + H+ [cytosol]

4. L histidine reversible transport via proton symport
   H+ [extracellular space] + L-Histidine [extracellular space] ⇌ H+ [cytosol] + L-Histidine [cytosol]

5. L isoleucine reversible transport via proton symport
   H+ [extracellular space] + L-Isoleucine [extracellular space] ⇌ H+ [cytosol] + L-Isoleucine [cytosol]

6. L leucine reversible transport via proton symport
   H+ [extracellular space] + L-Leucine [extracellular space] ⇌ H+ [cytosol] + L-Leucine [cytosol]

7. L lysine reversible transport via proton symport
   H+ [extracellular space] + L-Lysine [extracellular space] ⇌ H+ [cytosol] + L-Lysine [cytosol]

8. L phenylalanine reversible transport via proton symport
   H+ [extracellular space] + L-Phenylalanine [extracellular space] ⇌ H+ [cytosol] + L-Phenylalanine [cytosol]

9. D-alanine transport via proton symport
   D-Alanine [extracellular space] + H+ [extracellular space] ⇌ D-Alanine [cytosol] + H+ [cytosol]

10. L alanine reversible transport via proton symport
   L-Alanine [extracellular space] + H+ [extracellular space] ⇌ L-Alanine [cytosol] + H+ [cytosol]

11. Ergosterol reversible transport
   Ergosterol [extracellular space] ⇌ Ergosterol [cytosol]

12. Guanine reversible transport via proton symport
   Guanine [extracellular space] + H+ [extracellular space] → Guanine [cytosol] + H+ [cytosol]

13. L serine reversible transport via proton symport
   H+ [extracellular space] + L-Serine [extracellular space] ⇌ H+ [cytosol] + L-Serine [cytosol]

14. Uracil transport in via proton symport
   H+ [extracellular space] + Uracil [extracellular space] → H+ [cytosol] + Uracil [cytosol]

15. L methionine reversible transport via proton symport
   H+ [extracellular space] + L-Methionine [extracellular space] ⇌ H+ [cytosol] + L-Methionine [cytosol]

16. L proline reversible transport via proton symport
   H+ [extracellular space] + L-Proline [extracellular space] ⇌ H+ [cytosol] + L-Proline [cytosol]

17. L threonine reversible transport via proton symport
   H+ [extracellular space] + L-Threonine [extracellular space] ⇌ H+ [cytosol] + L-Threonine [cytosol]

18. L glutamine reversible transport via proton symport
   L-Glutamine [extracellular space] + H+ [extracellular space] ⇌ L-Glutamine [cytosol] + H+ [cytosol]

19. L glutamate transport via proton symport  reversible
   L-Glutamate [extracellular space] + H+ [extracellular space] ⇌ L-Glutamate [cytosol] + H+ [cytosol]

20. Glycine reversible transport via proton symport
   Glycine [extracellular space] + H+ [extracellular space] ⇌ Glycine [cytosol] + H+ [cytosol]

21. L valine reversible transport via proton symport
   H+ [extracellular space] + L-Valine [extracellular space] ⇌ H+ [cytosol] + L-Valine [cytosol]

22. L asparagine reversible transport via proton symport
   L-Asparagine [extracellular space] + H+ [extracellular space] ⇌ L-Asparagine [cytosol] + H+ [cytosol]

23. L aspartate reversible transport via proton symport
   L-Aspartate [extracellular space] + H+ [extracellular space] ⇌ L-Aspartate [cytosol] + H+ [cytosol]

24. L cysteine reversible transport via proton symport
   L-Cysteine [extracellular space] + H+ [extracellular space] ⇌ L-Cysteine [cytosol] + H+ [cytosol]

25. Citrate reversible transport via symport
   Citrate [extracellular space] + H+ [extracellular space] ⇌ Citrate [cytosol] + H+ [cytosol]

26. Acetate reversible transport via proton symport
   Acetate [extracellular space] + H+ [extracellular space] ⇌ Acetate [cytosol] + H+ [cytosol]

27. Glutathione transport
   Reduced glutathione [extracellular space] ⇌ Reduced glutathione [cytosol]

28. H2s transport (diffusion)
   Hydrogen sulfide [cytosol] ⇌ Hydrogen sulfide [extracellular space]

29. Nicotinic acid transport
   Nicotinate [extracellular space] ⇌ Nicotinate [cytosol]

30. Inositol transport in via proton symport
   H+ [extracellular space] + Myo-Inositol [extracellular space] ⇌ H+ [cytosol] + Myo-Inositol [cytosol]

31. Nicotinamide acid uptake
   Nicotinamide [extracellular space] ⇌ Nicotinamide [cytosol]

32. Nh3 transport, extracellular
   Ammonia [cytosol] ⇌ Ammonia [extracellular space]

33. Deoxyribose transport via ABC system
   ATP C10H12N5O13P3 [cytosol] + Deoxyribose [extracellular space] + H2O [cytosol] → ADP C10H12N5O10P2 [cytosol] + Deoxyribose [cytosol] + H+ [cytosol] + Phosphate [cytosol]

34. Thymine reversible transport via proton antiport
   H+ [extracellular space] + Thymine [cytosol] ⇌ H+ [cytosol] + Thymine [extracellular space]